Relations of Homo sapiens KMT2B in Comparative Toxicogenomics Database, through Pathway Commons
This database curates links between chemicals and genes. Its gene-to-gene pairs are inferred by rule, often only because both genes are linked to the same chemical, so the cited papers may not show a direct effect.

KMT2B has its state changed by ADIPOQ [PMID 19081562, 29389661]; AKR1C3 [PMID 19010312, 20036328, 29389661]; AQP7 [PMID 11972053, 32406909]; AQP9 [PMID 11972053, 19341753, 32406909]; AS3MT [PMID 28537708, 32406909]; BMP15 [PMID 22366471, 29389661]; BMP2 [PMID 23313114, 29389661]; CGA [PMID 19501113, 20378682, 22451503, 29389661]; CGB3 [PMID 8263139, 18191855, 19368227, 20130263, 22429990, 22461451 and 2 more]; CGB5 [PMID 8263139, 18191855, 19368227, 20130263, 22429990, 22461451 and 2 more]; CGB8 [PMID 8263139, 18191855, 19368227, 20130263, 22429990, 22461451 and 2 more]; COMT [PMID 15288375, 29389661]; CTSL [PMID 23968587, 32406909]; CYP19A1 [PMID 9435150, 16024248, 16030167, 16054388, 16569475, 21259292 and 4 more]; CYP1A1 [PMID 29389661, 31374317]; CYP2C19 [PMID 9714305, 29389661]; ESR1 [PMID 16061840, 29389661]; ESRRA [PMID 20351196, 29389661]; FGF8 [PMID 29389661]; FGF9 [PMID 22798350, 29389661]; FSHB [PMID 8263139, 17028438, 18535249, 19081562, 19501113, 22067323 and 12 more]; GDF9 [PMID 22366471, 29389661]; GSTO1 [PMID 16930657, 32406909]; HSD17B1 [PMID 16054388, 18855374, 29389661]; HSD17B12 [PMID 16166196, 17280614, 17641292, 29389661].
KMT2B has its state changed by HSD17B2 [PMID 16054388, 29389661]; HSD17B4 [PMID 16054388, 29389661]; HSD17B7 [PMID 16054388, 29389661]; IGF1 [PMID 17656051, 19081562, 21239528, 21315524, 22798350, 23152920 and 2 more]; IGF2 [PMID 24055520, 29389661]; LHB [PMID 8263139, 19394185, 23433069, 29389661]; NAMPT [PMID 23315983, 29389661]; PNP [PMID 12928150, 19248796, 32406909]; PRL [PMID 2943108, 12650681, 29389661]; SLCO1B1 [PMID 16479312, 32406909]; SULT1E1 [PMID 29389661]; TGFB1 [PMID 18635743, 29389661]; TNF [PMID 16030167, 29389661].
KMT2B is affected by 17beta-estradiol [PMID 29389661]; 2,3,7,8-tetrachlorodibenzodioxine [PMID 21296121]; 2-methylcholine [PMID 21179406]; FR900359 [PMID 37730182]; Mercury [PMID 16823088]; N(alpha)-methyl-L-tryptophan [PMID 31054353]; Selenium [PMID 19244175]; Vitamin E [PMID 19244175]; aflatoxin B1 [PMID 30157460]; all-trans-retinoic acid [PMID 15498508]; aristolochic acid A [PMID 33212167]; arsenite(3-) [PMID 32406909]; benzene [PMID 19162166]; benzo[e]pyrene [PMID 30157460]; butanal [PMID 26079696]; caffeine [PMID 35688186]; cobalt dichloride [PMID 19376846]; crocidolite asbestos [PMID 17331233]; dicrotophos [PMID 28302478]; doxorubicin [PMID 29803840]; ethanol [PMID 35149083]; formaldehyde [PMID 27905399]; ivermectin [PMID 32959892]; methapyrilene [PMID 30157460]; ozone [PMID 35430440].
KMT2B is affected by sodium arsenite [PMID 29319823]; sunitinib [PMID 31533062]; tamibarotene [PMID 15498508]; valproic acid [PMID 29154799].
KMT2B is in a complex with ESR1; G3BP1.